EC 2.5.1.9: riboflavin synthase (BRENDA) (part 1 of 3)
Reaction: 2 6,7-dimethyl-8-(1-D-ribityl)lumazine = riboflavin + 4-(1-D-ribitylamino)-5-amino-2,6-dihydroxypyrimidine
Class: Transferases > Transferring alkyl or aryl groups, other than methyl groups > Transferring alkyl or aryl groups, other than methyl groups (only sub-subclass identified to date)
Synonyms: heavy riboflavin synthase, light riboflavin synthase, RibD, riboflavin synthase, riboflavin synthetase, riboflavine synthase, riboflavine synthetase, synthase, riboflavin
BRENDA pathways: flavin biosynthesis
KEGG pathways: Biosynthesis of secondary metabolites; Riboflavin metabolism
MetaCyc pathways: flavin biosynthesis I (bacteria and plants); flavin biosynthesis II (archaea); flavin biosynthesis III (fungi)

Protein in Escherichia coli: strain ATCC 9637 [Plaut 1963]; studied in [Plaut 1971, Harzer 1978, Illarionov 2001, Eberhardt 2001, Cushman 2002a, Cushman 2002b, Fischer 2005a, Illarionov 2005a, Illarionov 2003, Lee 2007, Talukdar 2007, Zhang 2008, Kim 2010, Talukdar 2012, Kim 2011, Illarionov 2005b]; B [Bacher 1980]; ribC (P0AFU8) [Truffault 2001, Meining 2003, Zhao 2009]; selenomethionine containing enzyme [Liao 2001]
Reaction and mechanism in Escherichia coli: 2 6,7-dimethyl-8-(1-D-ribityl)lumazine = riboflavin + 4-(1-D-ribitylamino)-5-amino-2,6-dihydroxypyrimidine (reaction mechanism) [Plaut 1963, Plaut 1971]; 2 6,7-dimethyl-8-(1-D-ribityl)lumazine = riboflavin + 4-(1-D-ribitylamino)-5-amino-2,6-dihydroxypyrimidine reaction mechanism [Illarionov 2001]; 2 6,7-dimethyl-8-(1-D-ribityl)lumazine = riboflavin + 4-(1-D-ribitylamino)-5-amino-2,6-dihydroxypyrimidine substrate binding site [Illarionov 2001]; 2 6,7-dimethyl-8-(1-D-ribityl)lumazine = riboflavin + 4-(1-D-ribitylamino)-5-amino-2,6-dihydroxypyrimidine (Cys-48 plays a nucleophilic role in catalytic mechanism) [Truffault 2001]; 2 6,7-dimethyl-8-(1-D-ribityl)lumazine = riboflavin + 4-(1-D-ribitylamino)-5-amino-2,6-dihydroxypyrimidine (active site) [Liao 2001]; 2 6,7-dimethyl-8-(1-D-ribityl)lumazine = riboflavin + 4-(1-D-ribitylamino)-5-amino-2,6-dihydroxypyrimidine (catalytic mechanism, stereochemistry, pentacyclic reaction intermediate which is diastereomeric to the reaction intermediate of the enzyme from Methanococcus jannaschii) [Fischer 2005a]; 2 6,7-dimethyl-8-(1-D-ribityl)lumazine = riboflavin + 4-(1-D-ribitylamino)-5-amino-2,6-dihydroxypyrimidine (pentacyclic reaction intermediate) [Illarionov 2005a]; 2 6,7-dimethyl-8-(1-D-ribityl)lumazine = riboflavin + 4-(1-D-ribitylamino)-5-amino-2,6-dihydroxypyrimidine (detailed catalytic mechanism, pentacyclic reaction intermediate) [Illarionov 2003]; 2 6,7-dimethyl-8-(1-D-ribityl)lumazine = riboflavin + 4-(1-D-ribitylamino)-5-amino-2,6-dihydroxypyrimidine (active site structure and catalytic mechanism) [Meining 2003]
Natural substrates and products in Escherichia coli: 6,7-dimethyl-8-ribityllumazine + 6,7-dimethyl-8-ribityllumazine -> riboflavin + 4-(1'-D-ribitylamino)-5-amino-2,6-dihydroxypyrimidine [Plaut 1963, Plaut 1971, Harzer 1978, Bacher 1980, Illarionov 2001, Truffault 2001, Liao 2001, Eberhardt 2001]; 6,7-dimethyl-8-(1-D-ribityl)lumazine -> riboflavin + 5-amino-6-ribitylamino-2,4-(1H,3H)-pyrimidinedione (final step of biosynthesis of vitamin B2, i.e. riboflavin, the universal precursor of flavocoenzymes, overview) [Fischer 2005a]; 6,7-dimethyl-8-(1-D-ribityl)lumazine <=> riboflavin + 5-amino-6-ribitylamino-2,4-(1H,3H)-pyrimidinedione [Illarionov 2005a, Illarionov 2003]; 6,7-dimethyl-8-(1-D-ribityl)lumazine -> riboflavin + 5-amino-6-ribitylamino-2,4-(1H,3H)-pyrimidinedione (ultimate step in the biosynthesis of riboflavin, i.e. vitamin B2, the precursor of flavin cofactors) [Meining 2003]; 6,7-dimethyl-8-(1-D-ribityl)lumazine -> riboflavin + 4-(1-D-ribitylamino)-5-amino-2,6-dihydroxypyrimidine (enzyme catalyzes the transfer of a four-carbon unit between 2 molecules of the substrate, 6,7-dimethyl-8-ribityllumazine) [Kim 2010]; 6,7-dimethyl-8-(1-D-ribityl)lumazine -> riboflavin + 4-(1-D-ribitylamino)-5-amino-2,6-dihydroxypyrimidine [Zhao 2009]; final step in the biosynthesis of riboflavin, the early steps in this pathway involve the addition of a nucleophile to the lumazine that will function as the donor of the four-carbon unit and the deprotonation of the C-7 methyl group of the lumazine that will function as the acceptor of the four-carbon unit to form the anion, although the identity of the nucleophile has not been rigorously established, likely candidates include water or one of the ribityl hydroxyl groups, nucleophilic addition of an anion to an imine affords an intermediate, which tautomerizes to yield a further intermediate, elimination of the anion results in an iminium ion which is attacked intramolecularly by the enamine to produce the pentacyclic intermediate, the pentacyclic compound has been isolated and shown to be a kinetically competent intermediate, 2 sequential elimination reactions then produce the final products [Zhao 2009]
Substrates and products in Escherichia coli: no activity with lumazine 5'-phosphate [Harzer 1978]; 6,7-dimethyl-8-ribityllumazine + 6,7-dimethyl-8-ribityllumazine -> riboflavin + 4-(1'-D-ribitylamino)-5-amino-2,6-dihydroxypyrimidine [Illarionov 2001, Cushman 2002a]; 6,7-dimethyl-8-ribityllumazine + 6,7-dimethyl-8-ribityllumazine -> riboflavin + 4-(1'-D-ribitylamino)-5-amino-2,6-dihydroxypyrimidine (1 riboflavin is bound per monomer in a site at one end of the 6-stranded antiparallel beta-barrel which is comprised of elements of both monomers) [Truffault 2001]; 6,7-dimethyl-8-(1-D-ribityl)lumazine -> riboflavin + 5-amino-6-ribitylamino-2,4-(1H,3H)-pyrimidinedione (dismutation, exchange of a C4 fragment, regio- and stereospecific reaction) [Fischer 2005a]; no activity with the dimeric pentacyclic reaction intermediate as substrate [Fischer 2005a]; 6,7-dimethyl-8-(1-D-ribityl)lumazine <=> riboflavin + 5-amino-6-ribitylamino-2,4-(1H,3H)-pyrimidinedione (mechanistically complex dismutation) [Illarionov 2005a]; utilization of the pentacyclic reaction intermediate as substrate [Illarionov 2005a]; 6,7-dimethyl-8-(1-D-ribityl)lumazine <=> riboflavin + 5-amino-6-ribitylamino-2,4-(1H,3H)-pyrimidinedione (mechanistical complex dismutation) [Illarionov 2003]; 6,7-dimethyl-8-(1-D-ribityl)lumazine -> riboflavin + 5-amino-6-ribitylamino-2,4-(1H,3H)-pyrimidinedione (dismutation; product: riboflavin binding site structure) [Meining 2003]; 6,7-dimethyl-8-(1-D-ribityl)lumazine -> riboflavin + 4-(1-D-ribitylamino)-5-amino-2,6-dihydroxypyrimidine [Talukdar 2012, Kim 2011]; 2 6,7-dimethyl-8-ribityllumazine -> riboflavin + 5-amino-6-ribitylamino-2,4(1H,3H)-pyrimidine-dione (the reaction catalyzed by riboflavin synthase of Methanococcus jannaschii involves a pentacyclic intermediate, which is a diastereomer of the pentacyclic intermediate of riboflavin synthase of Escherichia coli) [Illarionov 2005b]
Cofactors in Escherichia coli: no cofactor requirement [Liao 2001]
Inhibitors (-) in Escherichia coli: 4-[2,4,7-trioxo-8-[(2S,3S,4R)-2,3,4,5-tetrahydroxypentyl]-1,2,3,4,7,8-hexahydropteridin-6-yl]butanoic acid (comparison with inhibition of Bacillus subtilis lumazine synthase) [Cushman 2002a]; 4-[2,4,7-trioxo-8-[(2S,3S,4R)-2,3,4,5-tetrahydroxypentyl]-1,2,3,4,7,8-hexahydropteridin-6-yl]butyl dihydrogen phosphate (comparison with inhibition of Bacillus subtilis lumazine synthase) [Cushman 2002a]; 4-[2,4,7-trioxo-8-[(2S,3S,4R)-2,3,4,5-tetrahydroxypentyl]-1,2,3,4,7,8-hexahydropteridin-6-yl]propyl dihydrogen phosphate (competitive, comparison with inhibition of Bacillus subtilis lumazine synthase) [Cushman 2002a]; 5-(hexyl 6-dihydrogen phosphate)-6-([(2S,3S,4R)-2,3,4,5-tetrahydroxypentyl]amino)pyrimidine-2,4(1H,3H)-dione (comparison with inhibition of Bacillus subtilis lumazine synthase) [Cushman 2002a]; 5-(pentyl 6-dihydrogen phosphate)-6-([(2S,3S,4R)-2,3,4,5-tetrahydroxypentyl]amino)pyrimidine-2,4(1H,3H)-dione (comparison with inhibition of Bacillus subtilis lumazine synthase) [Cushman 2002a]; 6-methyl-7-methylidene-8-[(2S,3S,4R)-2,3,4,5-tetrahydroxypentyl]-7,8-dihydropyrido[2,3-d]pyrimidine-2,4(1H,3H)-dione (competitive, comparison with inhibition of Bacillus subtilis lumazine synthase) [Cushman 2002a]; 9-[(2S,3S,4R)-2,3,4,5-tetrahydroxypentyl]-7,9-dihydro-1H-purine-2,6,8(3H)-trione (competitive, comparison with inhibition of Bacillus subtilis lumazine synthase) [Cushman 2002a]; 5-(4-phosphonobutyryl)amino-6-D-ribitylaminouracil (comparison with inhibition of Bacillus subtilis luminazine synthase/riboflavin synthase) [Cushman 2002b]; 5-(4-phosphonopentyryl)amino-6-D-ribitylaminouracil (comparison with inhibition of Bacillus subtilis luminazine synthase/riboflavin synthase) [Cushman 2002b]; 5-(5-phosphonoxyvaleryl)amino-6-D-ribitylaminouracil (mixed inhibition, comparison with inhibition of Bacillus subtilis luminazine synthase/riboflavin synthase) [Cushman 2002b]; 5-(hexyl 6-dihydrogen phosphate)-6-([(2S,3S,4R)-2,3,4,5-tetrahydroxypentyl]amino)pyrimidine-2,4(1H,3H)-dione (mixed inhibition, comparison with inhibition of Bacillus subtilis luminazine synthase/riboflavin synthase) [Cushman 2002b]; incorporation of an amide into 5-phosphonoalkyl-6-D-ribitylaminopyrimidinedione lumazine synthase inhibitors results in an unexpected reversal of selectivity for riboflavin synthase versus lumazine synthase [Cushman 2002b]; 2,4-dioxo-6-[[(2R,3R,4R)-2,3,4,5-tetrahydroxypentyl]sulfanyl]-1,2,3,4-tetrahydropyrimidin-5-aminium chloride [Talukdar 2007]
Inhibitors (-) in Escherichia coli: 5-nitro-6-[[(2R,3R,4R)-2,3,4,5 tetrahydroxypentyl]sulfanyl]pyrimidine-2,4(1H,3H)-dione [Talukdar 2007]; N-6-(ribitylamino)pyrimidine-2,4(1H,3H)-dion-5-ylpropionamide (uncompetitive) [Zhang 2008]; N-6-(ribitylamino)pyrimidine-2,4(1H,3H)-dione-5-ylisobutyramide (uncompetitive) [Zhang 2008]; N-[2,4-dioxo-6-(ribitylamino)-1,2,3,4-tetrahydropyrimidin-5-yl]oxalamic acid ethyl ester (mixed type inhibition) [Zhang 2008]; [3-(4-chlorophenyl)-5-hydroxy-5-(trifluoromethyl)-4,5-dihydro-1H-pyrazol-1-yl](m-tolyl)methanone (covalent hydrate of trifluoromethylated pyrazole) [Zhao 2009]; [3-(4-chlorophenyl)-5-hydroxy-5-(trifluoromethyl)-4,5-dihydro-1H-pyrazol-1-yl](o-tolyl)methanone (covalent hydrate of trifluoromethylated pyrazole) [Zhao 2009]; [3-(4-chlorophenyl)-5-hydroxy-5-(trifluoromethyl)-4,5-dihydro-1H-pyrazol-1-yl](p-tolyl)methanone (covalent hydrate of trifluoromethylated pyrazole) [Zhao 2009]; [5-(4-chlorophenyl)-5-hydroxy-3-(trifluoromethyl)-4,5-dihydro-1H-pyrazol-1-yl](m-tolyl)methanone (covalent hydrate of trifluoromethylated pyrazole) [Zhao 2009]; [5-(4-chlorophenyl)-5-hydroxy-3-(trifluoromethyl)-4,5-dihydro-1H-pyrazol-1-yl](o-tolyl)methanone (covalent hydrate of trifluoromethylated pyrazole) [Zhao 2009]; [5-(4-chlorophenyl)-5-hydroxy-3-(trifluoromethyl)-4,5-dihydro-1H-pyrazol-1-yl](p-tolyl)methanone (covalent hydrate of trifluoromethylated pyrazole) [Zhao 2009]; 1-deoxy-1-[2,6,8-trioxo-7-[4-(phosphonooxy)butyl]-1,2,3,6,7,8-hexahydro-9H-purin-9-yl]-D-ribitol (competitive inhibition) [Talukdar 2012]; 2,4-dioxo-6-[(3S,4S,5R)-3,4,5,6-tetrahydroxyhexyl]-1,2,3,4-tetrahydropyrimidin-5-aminium chloride (uncompetitive inhibition) [Talukdar 2012]; 2-chloro-N-(2,4-dioxo-6-((2S,3S,4R)-2,3,4,5-tetrahydroxypentylamino)-1,2,3,4-tetrahydropyrimidin-5-yl)acetamide [Talukdar 2012]; 2-chloro-N-(2,4-dioxo-6-((2S,3S,4R)-2,3,4,5-tetrahydroxypentylamino)-1,2,3,4-tetrahydropyrimidin-5-yl)propanamide [Talukdar 2012]; 5-amino-6-((2R,3R,4S)-2,3,4,5-tetrahydroxypentyloxy)-pyrimidine-2,4(1H,3H)-dione (uncompetitive inhibition) [Talukdar 2012]; 5-amino-6-[[(2R,3R,4R)-2,3,4,5-tetrahydroxypentyl]sulfanyl]pyrimidine-2,4(1H,3H)-dione (partial inhibition) [Talukdar 2012]; 5-nitro-6-[(3S,4S,5R)-3,4,5,6-tetrahydroxyhexyl]pyrimidine-2,4(1H,3H)-dione (partial inhibition) [Talukdar 2012]; 5-nitro-6-[[(2R,3R,4R)-2,3,4,5-tetrahydroxypentyl]sulfanyl]pyrimidine-2,4(1H,3H)-dione (partial inhibition) [Talukdar 2012]; 5-nitro-6-[[(2S,3R,4R)-2,3,4,5-tetrahydroxypentyl]oxy]pyrimidine-2,4(1H,3H)-dione (competitive inhibition) [Talukdar 2012]
Inhibitors (-) in Escherichia coli: 5-nitro-6-[[(2S,3S,4R)-2,3,4,5-tetrahydroxypentyl]amino]pyrimidine-2,4(1H,3H)-dione (mixed-type inhibition) [Talukdar 2012]; 7-hydroxy-7-methyl-8-((2S,3S,4R)-2,3,4,5-tetrahydroxypentyl)-7,8-dihydropteridin-2,4,6(1H,3H,5H)-trione [Talukdar 2012]; 8-[(2S,3S,4R)-2,3,4,5-tetrahydroxypentyl]-5,8-dihydropteridine-2,4,6,7(1H,3H)-tetrone (competitive inhibition) [Talukdar 2012]; 9-[(2S,3S,4R)-2,3,4,5-tetrahydroxypentyl]-7,9-dihydro-1H-purine-2,6,8(3H)-trione (competitive inhibition) [Talukdar 2012]; ethyl 2-(2,4-dioxo-6-((2S,3R,4R)-2,3,4,5-tetrahydroxypentyloxy)-1,2,3,4-tetrahydropyrimidin-5-ylamino)-2-oxoacetate (uncompetitive inhibition) [Talukdar 2012]; ethyl [(2,4-dioxo-6-[[(2S,3S,4R)-2,3,4,5-tetrahydroxypentyl]amino]-1,2,3,4-tetrahydropyrimidin-5-yl)amino](oxo)acetate (mixed-type inhibition) [Talukdar 2012]; ethyl [(6-chloro-2,4-dioxo-1,2,3,4-tetrahydropyrimidin-5-yl)amino](oxo)acetate [Talukdar 2012]; methyl 2-(2,4-dioxo-6-((2S,3R,4R)-2,3,4,5-tetrahydroxypentyloxy)-1,2,3,4-tetrahydropyrimidin-5-ylamino)-2-oxoacetate (uncompetitive inhibition) [Talukdar 2012]; N-(2,4-dioxo-6-((2R,3R,4R)-2,3,4,5-tetrahydroxypentylthio)-1,2,3,4-tetrahydropyrimidin-5-yl)methacrylamide [Talukdar 2012]; N-(2,4-dioxo-6-((2R,3R,4R)-2,3,4,5-tetrahydroxypentylthio)-1,2,3,4-tetrahydropyrimidin-5-yl)propionamide [Talukdar 2012]; N-(2,4-dioxo-6-((2S,3R,4R)-2,3,4,5-tetrahydroxypentyloxy)-1,2,3,4-tetrahydropyrimidin-5-yl)isobutyramide [Talukdar 2012]; N-(2,4-dioxo-6-((2S,3R,4R)-2,3,4,5-tetrahydroxypentyloxy)-1,2,3,4-tetrahydropyrimidin-5-yl)methacrylamide [Talukdar 2012]; N-(2,4-dioxo-6-((2S,3R,4R)-2,3,4,5-tetrahydroxypentyloxy)-1,2,3,4-tetrahydropyrimidin-5-yl)propionamide [Talukdar 2012]; N-(2,4-dioxo-6-((2S,3S,4R)-2,3,4,5-tetrahydroxypentylamino)-1,2,3,4-tetrahydropyrimidin-5-yl)-3,3,3-trifluoropropanamide [Talukdar 2012]; N-(2,4-dioxo-6-[[(2S,3S,4R)-2,3,4,5-tetrahydroxypentyl]amino]-1,2,3,4-tetrahydropyrimidin-5-yl)-2-methylpropanamide (uncompetitive inhibition) [Talukdar 2012]; N-(2,4-dioxo-6-[[(2S,3S,4R)-2,3,4,5-tetrahydroxypentyl]amino]-1,2,3,4-tetrahydropyrimidin-5-yl)propanamide (uncompetitive inhibition) [Talukdar 2012]; N-(6-chloro-2,4-dioxo-1,2,3,4-tetrahydropyrimidin-5-yl)-methacrylamide [Talukdar 2012]; N-(6-chloro-2,4-dioxo-1,2,3,4-tetrahydropyrimidin-5-yl)propanamide [Talukdar 2012]; N-[2,4-dioxo-6-((2S,3S,4R)-2,3,4,5-tetrahydroxypentylamino]-1,2,3,4-tetrahydropyrimidin-5-yl)methacrylamide [Talukdar 2012]
Ki in Escherichia coli: 0.00061 mM for 9-[(2S,3S,4R)-2,3,4,5-tetrahydroxypentyl]-7,9-dihydro-1H-purine-2,6,8(3H)-trione (pH 7.5, 37°C) [Cushman 2002a]; 0.02 mM for 4-[2,4,7-trioxo-8-[(2S,3S,4R)-2,3,4,5-tetrahydroxypentyl]-1,2,3,4,7,8-hexahydropteridin-6-yl]butanoic acid (pH 7.5, 37°C) [Cushman 2002a]; 0.15 mM for 4-[2,4,7-trioxo-8-[(2S,3S,4R)-2,3,4,5-tetrahydroxypentyl]-1,2,3,4,7,8-hexahydropteridin-6-yl]butyl dihydrogen phosphate (pH 7.5, 37°C) [Cushman 2002a]; 0.65 mM for 6-methyl-7-methylidene-8-[(2S,3S,4R)-2,3,4,5-tetrahydroxypentyl]-7,8-dihydropyrido[2,3-d]pyrimidine-2,4(1H,3H)-dione (pH 7.5, 37°C) [Cushman 2002a]; 1 mM for 5-(hexyl 6-dihydrogen phosphate)-6-([(2S,3S,4R)-2,3,4,5-tetrahydroxypentyl]amino)pyrimidine-2,4(1H,3H)-dione (pH 7.5, 37°C) [Cushman 2002a, Cushman 2002b]; 1 mM for 5-(pentyl 6-dihydrogen phosphate)-6-([(2S,3S,4R)-2,3,4,5-tetrahydroxypentyl]amino)pyrimidine-2,4(1H,3H)-dione (pH 7.5, 37°C) [Cushman 2002a]; 1.6 mM for 4-[2,4,7-trioxo-8-[(2S,3S,4R)-2,3,4,5-tetrahydroxypentyl]-1,2,3,4,7,8-hexahydropteridin-6-yl]propyl dihydrogen phosphate (pH 7.5, 37°C) [Cushman 2002a]; 0.0068 mM for 5-(4-phosphonopentyryl)amino-6-D-ribitylaminouracil (pH 7.5, 37°C) [Cushman 2002b]; 0.16 mM for 5-(4-phosphonobutyryl)amino-6-D-ribitylaminouracil (pH 7.5, 37°C) [Cushman 2002b]; 0.19 mM for 5-(5-phosphonoxyvaleryl)amino-6-D-ribitylaminouracil (pH 7.5, 37°C) [Cushman 2002b]; 0.0027 mM for 5-nitro-6-[[(2R,3R,4R)-2,3,4,5 tetrahydroxypentyl]sulfanyl]pyrimidine-2,4(1H,3H)-dione (pH 7.0, 27°C) [Talukdar 2007]; 0.047 mM for 2,4-dioxo-6-[[(2R,3R,4R)-2,3,4,5-tetrahydroxypentyl]sulfanyl]-1,2,3,4-tetrahydropyrimidin-5-aminium chloride (pH 7.0, 27°C) [Talukdar 2007]; 0.02 mM for [5-(4-chlorophenyl)-5-hydroxy-3-(trifluoromethyl)-4,5-dihydro-1H-pyrazol-1-yl](m-tolyl)methanone (partial mechanism, Kis value) [Zhao 2009]; 0.031 mM for [3-(4-chlorophenyl)-5-hydroxy-5-(trifluoromethyl)-4,5-dihydro-1H-pyrazol-1-yl](o-tolyl)methanone (partial mechanism, Ki value) [Zhao 2009]; 0.036 mM for [3-(4-chlorophenyl)-5-hydroxy-5-(trifluoromethyl)-4,5-dihydro-1H-pyrazol-1-yl](o-tolyl)methanone (partial mechanism, Kis value) [Zhao 2009]; 0.05 mM for [5-(4-chlorophenyl)-5-hydroxy-3-(trifluoromethyl)-4,5-dihydro-1H-pyrazol-1-yl](m-tolyl)methanone (partial mechanism, Ki value) [Zhao 2009]; 0.057 mM for [5-(4-chlorophenyl)-5-hydroxy-3-(trifluoromethyl)-4,5-dihydro-1H-pyrazol-1-yl](o-tolyl)methanone (Kis value, mechanism is partial) [Zhao 2009]; 0.061 mM for [5-(4-chlorophenyl)-5-hydroxy-3-(trifluoromethyl)-4,5-dihydro-1H-pyrazol-1-yl](p-tolyl)methanone (Ki value, mechanism is partial) [Zhao 2009]
Ki in Escherichia coli: 0.091 mM for [3-(4-chlorophenyl)-5-hydroxy-5-(trifluoromethyl)-4,5-dihydro-1H-pyrazol-1-yl](m-tolyl)methanone (Kis value, mechanism is partial) [Zhao 2009]; 0.104 mM for [5-(4-chlorophenyl)-5-hydroxy-3-(trifluoromethyl)-4,5-dihydro-1H-pyrazol-1-yl](p-tolyl)methanone (Kis value, mechanism is partial) [Zhao 2009]; 0.106 mM for [3-(4-chlorophenyl)-5-hydroxy-5-(trifluoromethyl)-4,5-dihydro-1H-pyrazol-1-yl](m-tolyl)methanone (Ki value, mechanism is partial) [Zhao 2009]; 0.135 mM for [3-(4-chlorophenyl)-5-hydroxy-5-(trifluoromethyl)-4,5-dihydro-1H-pyrazol-1-yl](p-tolyl)methanone (Ki value, mechanism is competitive) [Zhao 2009]; 0.312 mM for [5-(4-chlorophenyl)-5-hydroxy-3-(trifluoromethyl)-4,5-dihydro-1H-pyrazol-1-yl](o-tolyl)methanone (Ki value, mechanism is partial) [Zhao 2009]; 0.0000013 mM for ethyl [(2,4-dioxo-6-[[(2S,3S,4R)-2,3,4,5-tetrahydroxypentyl]amino]-1,2,3,4-tetrahydropyrimidin-5-yl)amino](oxo)acetate (in 100 mM Tris-HCl, pH 7.0, 100 mM NaCl, 2% (v/v) DMSO, 5 mM dithiothreitol, at 27°C) [Talukdar 2012]; 0.0000062 mM for 8-[(2S,3S,4R)-2,3,4,5-tetrahydroxypentyl]-5,8-dihydropteridine-2,4,6,7(1H,3H)-tetrone (in 100 mM Tris-HCl, pH 7.0, 100 mM NaCl, 2% (v/v) DMSO, 5 mM dithiothreitol, at 27°C) [Talukdar 2012]; 0.00061 mM for 9-[(2S,3S,4R)-2,3,4,5-tetrahydroxypentyl]-7,9-dihydro-1H-purine-2,6,8(3H)-trione (in 100 mM Tris-HCl, pH 7.0, 100 mM NaCl, 2% (v/v) DMSO, 5 mM dithiothreitol, at 27°C) [Talukdar 2012]; 0.0027 mM for 5-nitro-6-[[(2R,3R,4R)-2,3,4,5-tetrahydroxypentyl]sulfanyl]pyrimidine-2,4(1H,3H)-dione (in 100 mM Tris-HCl, pH 7.0, 100 mM NaCl, 2% (v/v) DMSO, 5 mM dithiothreitol, at 27°C) [Talukdar 2012]; 0.008 mM for 5-nitro-6-[[(2S,3S,4R)-2,3,4,5-tetrahydroxypentyl]amino]pyrimidine-2,4(1H,3H)-dione (in 100 mM Tris-HCl, pH 7.0, 100 mM NaCl, 2% (v/v) DMSO, 5 mM dithiothreitol, at 27°C) [Talukdar 2012]; 0.037 mM for 5-nitro-6-[(3S,4S,5R)-3,4,5,6-tetrahydroxyhexyl]pyrimidine-2,4(1H,3H)-dione (in 100 mM Tris-HCl, pH 7.0, 100 mM NaCl, 2% (v/v) DMSO, 5 mM dithiothreitol, at 27°C) [Talukdar 2012]; 0.038 mM for 5-nitro-6-[[(2S,3R,4R)-2,3,4,5-tetrahydroxypentyl]oxy]pyrimidine-2,4(1H,3H)-dione (in 100 mM Tris-HCl, pH 7.0, 100 mM NaCl, 2% (v/v) DMSO, 5 mM dithiothreitol, at 27°C) [Talukdar 2012]; 0.047 mM for 5-amino-6-[[(2R,3R,4R)-2,3,4,5-tetrahydroxypentyl]sulfanyl]pyrimidine-2,4(1H,3H)-dione (in 100 mM Tris-HCl, pH 7.0, 100 mM NaCl, 2% (v/v) DMSO, 5 mM dithiothreitol, at 27°C) [Talukdar 2012]; 0.332 mM for 1-deoxy-1-[2,6,8-trioxo-7-[4-(phosphonooxy)butyl]-1,2,3,6,7,8-hexahydro-9H-purin-9-yl]-D-ribitol (in 100 mM Tris-HCl, pH 7.0, 100 mM NaCl, 2% (v/v) DMSO, 5 mM dithiothreitol, at 27°C) [Talukdar 2012]
IC50 in Escherichia coli: 0.0000013 mM for N-[2,4-dioxo-6-(ribitylamino)-1,2,3,4-tetrahydropyrimidin-5-yl]oxalamic acid ethyl ester (pH 7.0, 27°C) [Zhang 2008]
KM in Escherichia coli: stopped flow and quenched flow kinetics of wild-type enzyme and mutant S41A [Fischer 2005a]; steady-state and presteady-state kinetic analysis, single turnover conditions, transient stopped flow and quenched flow kinetics measurements with the pentacyclic reaction intermediate as substrate [Illarionov 2005a]; presteady state kinetic analysis, single turnover conditions, transient stopped flow and quenched flow kinetics measurements of the pentacyclic reaction intermediate [Illarionov 2003]
kcat in Escherichia coli: 0.001 s-1 for 6,7-dimethyl-8-(1-D-ribityl)lumazine (pH 6.9, 25°C, recombinant mutant H102Q, steady-state conditions) [Illarionov 2005a]; 0.267 s-1 for 6,7-dimethyl-8-(1-D-ribityl)lumazine (pH 6.9, 25°C, recombinant wild-type enzyme, steady-state conditions) [Illarionov 2005a]
Specific activity in Escherichia coli: 0.003 µmol/min/mg [Plaut 1963]; 0.0014 µmol/min/mg (partially purified enzyme) [Harzer 1978]
Function in Escherichia coli: physiological function (the product of the enzyme, riboflavin (also known as vitamin B2) is the central component of the cofactors FAD and FMN, enzyme plays a key role in energy production, and is required for the metabolism of fats, carbohydrates, and proteins) [Zhao 2009]
Variants in Escherichia coli: D143G site-directed mutagenesis, soluble protein, too unstable to be purified [Illarionov 2001]; D143N site-directed mutagenesis, soluble protein, too unstable to be purified [Illarionov 2001]; D185L site-directed mutagenesis, low remaining activity [Illarionov 2001]; E183G site-directed mutagenesis, reduced activity [Illarionov 2001]; E66G site-directed mutagenesis, low remaining activity [Illarionov 2001]; E85G site-directed mutagenesis, reduced activity [Illarionov 2001]; F2A site-directed mutagenesis, no remaining activity [Illarionov 2001]; F2Y site-directed mutagenesis, very low remaining activity [Illarionov 2001]; H102Q site-directed mutagenesis, very low remaining activity [Illarionov 2001]; H97Q site-directed mutagenesis, low remaining activity [Illarionov 2001]; K137A site-directed mutagenesis, low remaining activity [Illarionov 2001]; 5 mutants genes cannot be expressed recombinantly in Escherichia coli: C48S, T50R, T67R, T148R, T165R Escherichia coli [Illarionov 2001]; a F2DELTA deletion mutant construct has no remaining activity [Illarionov 2001]; N181G site-directed mutagenesis, soluble protein, too unstable to be purified [Illarionov 2001]; N45G site-directed mutagenesis, slightly reduced activity [Illarionov 2001]; N83G site-directed mutagenesis, reduced activity [Illarionov 2001]; S146G site-directed mutagenesis, low remaining activity [Illarionov 2001]; S41A site-directed mutagenesis, very low remaining activity [Illarionov 2001]; T3R site-directed mutagenesis, slightly reduced activity, low expression rate [Illarionov 2001]; T71A site-directed mutagenesis, slightly reduced activity [Illarionov 2001]; Y133A site-directed mutagenesis, soluble protein, too unstable to be purified [Illarionov 2001]; recombinant sequence segment 1-97 forms a homodimer that can bind riboflavin, 6,7-dimethyl-8-ribityllumazine, and trifluoromethyl-substituted 8-ribityllumazine derivatives, and is required for ligand binding, recombinant sequence segment 101-213 is unstable and only partially involved in riboflavin binding [Eberhardt 2001]; S41A (site-directed mutagenesis, mutant produces a dimeric pentacyclic reaction intermediate, i.e. compound Q, which can be cleaved in 2 different ways by the enzyme) [Fischer 2005a]; F2A (nearly inactive mutant, comparison of kinetics for wild-type and mutant enzymes) [Illarionov 2005a]; H102Q (highly reduced activity compared to the wild-type enzyme, comparison of kinetics for wild-type and mutant enzymes) [Illarionov 2005a]
Variants in Escherichia coli: A43L (decrease in affinity for substrate 6,7-dimethyl-8-ribityllumazine. A43L replacement causes substantial perturbation of the overall binding site topology) [Lee 2007]; C48S (mutation in the activity cavity, causes significant 19F NMR chemical shift modulation of trifluoromethyl derivatives of 6,7-dimethyl-8-ribityllumazine in complex with the protein. Replacement of C48 changes the electron density topology in the N-terminal substrate binding site in the vicinity of C-6 and C-7 atoms of bound ligand) [Lee 2007]; T50A (production by site-directed mutagenesis, replacement of threonine residue with alanine decreases the acidity of protein-bound by 1-2 orders of magnitude) [Kim 2010]; T67A (production by site-directed mutagenesis, replacement of threonine residue with alanine decreases the acidity of protein-bound by 1-2 orders of magnitude) [Kim 2010]
Subunits in Escherichia coli: trimer [Bacher 1980, Illarionov 2005a]; More N-terminal structure, ligand binding site [Illarionov 2001]; each subunit of the homotrimer consists of 2 domains [Truffault 2001]; N-terminal structure, ligand binding site [Truffault 2001]; trimer (3 * 23000) [Liao 2001]; trimer (folding topology, the active site can be formed at the subunit interface) [Fischer 2005a]; trimer (subunit fold and arrangement, beta-barrel capped by short alpha-helices on each side, overview) [Meining 2003]
Molecular weight in Escherichia coli: 75000 Da [Truffault 2001]; 23000 Da (3 * 23000) [Liao 2001]; 70000 Da [Meining 2003]
pH optimum in Escherichia coli: 7 [Plaut 1963, Plaut 1971]; 7 (assay at) [Harzer 1978]; 6.9 (assay at) [Illarionov 2005a, Illarionov 2003]
Temperature optimum in Escherichia coli: 37 °C (assay at) [Plaut 1963, Plaut 1971, Harzer 1978]; 25 °C (assay at) [Illarionov 2005a, Illarionov 2003]
Crystal structure in Escherichia coli: structure determination by multiwavelength anomalous diffraction method, modeling [Liao 2001]; molecular modeling of inhibitors to the active site [Cushman 2002a]; modeling for the binding of two molecules of inhibitor 5-(4-phosphonobutyryl)amino-6-D-ribitylaminouracil in the active site [Cushman 2002b]; purified recombinant homodimeric N-terminal enzyme domain in complex with riboflavin, 7 mg/ml protein in 70 mM sodium potassium phosphate, pH 7.0, and 100 mM sodium chloride, X-ray diffraction structure determination and analysis at 2.6 A resolution, molecular modeling [Meining 2003]
Cloning in Escherichia coli: ribC hyperexpression strain, DNA sequence determination of mutants [Illarionov 2001]; cloning of sequence segments of residues 1-97 and 101-213, and expression in Escherichia coli [Eberhardt 2001]; expression of beta60 capsid [Cushman 2002a]; expression of wild-type and mutant enzymes in strain BL21(DE3) [Illarionov 2005a]; expression in Escherichia coli [Lee 2007]; recombinant N-terminal domain of riboflavin synthase is prepared [Kim 2010]
Purification in Escherichia coli: partially [Harzer 1978]; wild-type enzyme and mutants [Illarionov 2001]
Application in Escherichia coli: medicine (enzyme is an attractive target for antimicrobial agents, since it is nonexistent in humans) [Liao 2001]; the enzyme is a target for development of antimicrobial drugs [Meining 2003]; drug development (riboflavin synthase is a target for the design of potential antibiotics) [Zhao 2009]; mutant C48S of the N-terminal domain is used as tool for high throughput screening system for searching for inhibitory compounds for riboflavin synthase activity [Kim 2011]
Names used in Escherichia coli: riboflavin synthase [Kim 2010, Zhao 2009]
Organism in Escherichia coli: gene ribC [Illarionov 2001]
kcat (1/s) in Escherichia coli: 0.00833 6,7-dimethyl-8-ribityllumazine per subunit [Illarionov 2001]

References:
[Plaut 1963] Plaut, G.W.E. Studies on the nature of the enzymic conversion of 6,7-dimethyl-8-ribityllumazine to riboflavin (1963), J. Biol. Chem., 238, 2225-2243.
[Plaut 1971] Plaut, G.W.E.; Harvey, R.A. The enzymatic synthesis of riboflavin (1971), Methods Enzymol., 18B, 515-538.
[Harzer 1978] Harzer, G.; Rokos, H.; Otto, M.K.; Bacher, A.; Ghisla, S. Biosynthesis of riboflavin. 6,7-Dimethyl-8-ribityllumazine 5-phosphate is not a substrate for riboflavin synthase (1978), Biochim. Biophys. Acta, 540, 48-54.
[Bacher 1980] Bacher, A.; Baur, R.; Eggers, U.; Harders, H.D.; Otto, M.K.; Schnepple, H. Riboflavin synthases of Bacillus subtilis. Purification and properties (1980), J. Biol. Chem., 255, 632-637.
[Illarionov 2001] Illarionov, B.; Kemter, K.; Eberhardt, S.; Richter, G.; Cushman, M.; Bacher, A. Riboflavin synthase of Escherichia coli. Effect of single amino acid substitutions on reaction rate and ligand binding properties (2001), J. Biol. Chem., 276, 11524-11530.
[Truffault 2001] Truffault, V.; Coles, M.; Diercks, T.; Abelmann, K.; Eberhardt, S.; Luttgen, H.; Bacher, A.; Kessler, H. The solution structure of the N-terminal domain of riboflavin synthase (2001), J. Mol. Biol., 309, 949-960.
[Liao 2001] Liao, D.I.; Wawrzak, Z.; Calabrese, J.C.; Viitanen, P.V.; Jordan, D.B. Crystal structure of riboflavin synthase (2001), Structure, 9, 399-408.
[Eberhardt 2001] Eberhardt, S.; Zingler, N.; Kemter, K.; Richter, G.; Cushman, M.; Bacher, A. Domain structure of riboflavin synthase (2001), Eur. J. Biochem., 268, 4315-4323.
[Cushman 2002a] Cushman, M.; Yang, D.; Gerhardt, S.; Huber, R.; Fischer, M.; Kis, K.; Bacher, A. Design, synthesis, and evaluation of 6-carboxyalkyl and 6-phosphonoxyalkyl derivatives of 7-oxo-8-ribitylaminolumazines as inhibitors of riboflavin synthase and lumazine synthase (2002), J. Org. Chem., 67, 5807-5816.
[Cushman 2002b] Cushman, M.; Yang, D.; Mihalic, J.T.; Chen, J.; Gerhardt, S.; Huber, R.; Fischer, M.; Kis, K.; Bacher, A. Incorporation of an amide into 5-phosphonoalkyl-6-D-ribitylaminopyrimidinedione lumazine synthase inhibitors results in an unexpected reversal of selectivity for riboflavin synthase vs lumazine synthase (2002), J. Org. Chem., 67, 6871-6877.
[Fischer 2005a] Fischer, M.; Romisch, W.; Illarionov, B.; Eisenreich, W.; Bacher, A. Structures and reaction mechanisms of riboflavin synthases of eubacterial and archaeal origin (2005), Biochem. Soc. Trans., 33, 780-784.
[Illarionov 2005a] Illarionov, B.; Haase, I.; Fischer, M.; Bacher, A.; Schramek, N. Pre-steady-state kinetic analysis of riboflavin synthase using a pentacyclic reaction intermediate as substrate (2005), Biol. Chem., 386, 127-136.
[Illarionov 2003] Illarionov, B.; Haase, I.; Bacher, A.; Fischer, M.; Schramek, N. Presteady state kinetic analysis of riboflavin synthase (2003), J. Biol. Chem., 278, 47700-47706.
[Meining 2003] Meining, W.; Eberhardt, S.; Bacher, A.; Ladenstein, R. The structure of the N-terminal domain of riboflavin synthase in complex with riboflavin at 2.6 A resolution (2003), J. Mol. Biol., 331, 1053-1063.
[Lee 2007] Lee, C.Y.; Illarionov, B.; Woo, Y.E.; Kemter, K.; Kim, R.R.; Eberhardt, S.; Cushman, M.; Eisenreich, W.; Fischer, M.; Bacher, A. Ligand binding properties of the N-terminal domain of riboflavin synthase from Escherichia coli (2007), J. Biochem. Mol. Biol., 40, 239-246.
[Talukdar 2007] Talukdar, A.; Illarionov, B.; Bacher, A.; Fischer, M.; Cushman, M. Synthesis and enzyme inhibitory activity of the s-nucleoside analogue of the ribitylaminopyrimidine substrate of lumazine synthase and product of riboflavin synthase (2007), J. Org. Chem., 72, 7167-7175.
[Zhang 2008] Zhang, Y.; Illarionov, B.; Morgunova, E.; Jin, G.; Bacher, A.; Fischer, M.; Ladenstein, R.; Cushman, M. A new series of N-[2,4-dioxo-6-d-ribitylamino-1,2,3,4-tetrahydropyrimidin-5-yl]oxalamic acid derivatives as inhibitors of lumazine synthase and riboflavin synthase: design, synthesis, biochemical evaluation, crystallography, and mechanistic implications (2008), J. Org. Chem., 73, 2715-2724.
[Kim 2010] Kim, R.R.; Illarionov, B.; Joshi, M.; Cushman, M.; Lee, C.Y.; Eisenreich, W.; Fischer, M.; Bacher, A. Mechanistic insights on riboflavin synthase inspired by selective binding of the 6,7-dimethyl-8-ribityllumazine exomethylene anion (2010), J. Am. Chem. Soc., 132, 2983-2990.
[Zhao 2009] Zhao, Y.; Bacher, A.; Illarionov, B.; Fischer, M.; Georg, G.; Ye, Q.Z.; Fanwick, P.E.; Franzblau, S.G.; Wan, B.; Cushman, M. Discovery and development of the covalent hydrates of trifluoromethylated pyrazoles as riboflavin synthase inhibitors with antibiotic activity against Mycobacterium tuberculosis (2009), J. Org. Chem., 74, 5297-5303.
[Talukdar 2012] Talukdar, A.; Zhao, Y.; Lv, W.; Bacher, A.; Illarionov, B.; Fischer, M.; Cushman, M. O-Nucleoside, S-nucleoside, and N-nucleoside probes of lumazine synthase and riboflavin synthase (2012), J. Org. Chem., 77, 6239-6261.
[Kim 2011] Kim, R.; Yi, J.; Nam, K.; Ko, K.; Lee, C. Spectrofluorometric characteristics of the N-terminal domain of riboflavin synthase (2011), Korean J. Microbiol., 47, 14-21.
[Illarionov 2005b] Illarionov, B.; Eisenreich, W.; Schramek, N.; Bacher, A.; Fischer, M. Biosynthesis of vitamin B2: diastereomeric reaction intermediates of archaeal and non-archaeal riboflavin synthases (2005), J. Biol. Chem., 280, 28541-28546.